# adrenergic receptor beta-2
KEGG ortholog K04142
Symbol: ADRB2

[Pathways]
Calcium signaling pathway (map04020)
cGMP-PKG signaling pathway (map04022)
cAMP signaling pathway (map04024)
Neuroactive ligand-receptor interaction (map04080)
Hormone signaling (map04081)
Neuroactive ligand signaling (map04082)
Adrenergic signaling in cardiomyocytes (map04261)
map04900 (map04900)
Regulation of lipolysis in adipocytes (map04923)
Renin secretion (map04924)
Salivary secretion (map04970)
Chemical carcinogenesis - receptor activation (map05207)

[Diseases]
Asthma (H00079)
Genetic obesity (H02106)

[Functional classification]
KEGG Orthology (KO) > Brite Hierarchies > Protein families: signaling and cellular processes > G protein-coupled receptors
G protein-coupled receptors > Rhodopsin family > Biogenic amine > Adrenaline

[Genes in model organisms]
Homo sapiens (human): ADRB2
Mus musculus (house mouse): Adrb2
Rattus norvegicus (rat): Adrb2
Danio rerio (zebrafish): adrb2b, adrb2a

[Cross-references]
GO: 0004941
TC: 9.A.14.3.5

[References]
Scarselli M and Donaldson JG. Constitutive internalization of G protein-coupled receptors and G proteins via clathrin-independent endocytosis. J Biol Chem 284:3577-85 (2009) doi:10.1074/jbc.M806819200
Chung FZ et al. Cloning and sequence analysis of the human brain beta-adrenergic receptor. Evolutionary relationship to rodent and avian beta-receptors and porcine muscarinic receptors. FEBS Lett 211:200-6 (1987) PMID:3026848
